Lyst (MGI:MGI:107448)
Organism: Mus musculus
Type: Gene Ontology causal activity model

Annotated activities:
- Lyst acts causally upstream of or within neutrophil mediated immunity [PMID 7988496]
- Lyst acts causally upstream of or within leukocyte chemotaxis (results in movement of granulocyte) [PMID 4589319]
- Lyst acts causally upstream of or within melanosome organization (occurs in optic choroid; occurs in epithelial cell) [PMID 16518687]
- Lyst acts causally upstream of or within blood coagulation [PMID 6696991]
- Lyst acts causally upstream of or within secretion of lysosomal enzymes (occurs in urine) [PMID 408]
- Lyst acts causally upstream of or within secretion of lysosomal enzymes (occurs in metanephros) [PMID 408]
- Lyst acts causally upstream of or within melanosome organization (occurs in melanocyte; occurs in retina) [PMID 16518687]
- Lyst acts causally upstream of or within defense response to protozoan [PMID 6218091]
- Lyst acts causally upstream of or within T cell mediated immunity [PMID 6977094]
- Lyst acts causally upstream of or within melanosome organization (occurs in hair follicle; occurs in melanocyte) [PMID 16518687]
- Lyst acts causally upstream of or within lysosome organization (occurs in fibroblast; occurs in skin) [PMID 6170520]
- Lyst acts causally upstream of or within pigmentation (occurs in hair) [PMID 4031470]
- Lyst acts causally upstream of or within melanosome organization (occurs in optic choroid; occurs in melanocyte) [PMID 16518687]
- Lyst acts causally upstream of or within melanosome organization (occurs in hair follicle; occurs in epithelial cell) [PMID 16518687]
- Lyst acts causally upstream of or within pigment granule organization (occurs in pigmented retinal epithelium; occurs in pigmented epithelial cell) [PMID 1278263]
- Lyst acts causally upstream of or within positive regulation of natural killer cell activation [PMID 7089489]
- Lyst acts causally upstream of or within melanosome organization (occurs in retina) [PMID 4634048]
- Lyst acts causally upstream of or within melanosome organization (occurs in retina; occurs in epithelial cell) [PMID 16518687]
- Lyst acts causally upstream of or within microtubule-based process [PMID 187062]
- Lyst acts causally upstream of or within defense response to virus [PMID 6272291]
- Lyst acts causally upstream of or within lysosome organization [PMID 4031470]
- Lyst acts causally upstream of or within response to xenobiotic stimulus [PMID 2513223]
- Lyst acts causally upstream of or within phospholipid homeostasis [PMID 580786]
- Lyst acts causally upstream of or within melanosome organization (occurs in optic choroid) [PMID 4634048]
- Lyst acts causally upstream of or within phospholipid metabolic process (occurs in lung) [PMID 580786]
- Lyst acts causally upstream of or within pigmentation [PMID 13943454]
- Lyst acts causally upstream of or within mast cell secretory granule organization (occurs in mast cell) [PMID 624833]
- Lyst acts causally upstream of or within secretion of lysosomal enzymes [PMID 7089489]
- Lyst acts causally upstream of or within defense response to bacterium [PMID 4589319]
Other statements:
- Lyst (located in cytosol) [PMID 9368050]